Pathway figure: Polymerases and DNA Repair in Neurons: Implications in Neuronal Survival and Neurodegenerative Diseases
Paper: Polymerases and DNA Repair in Neurons: Implications in Neuronal Survival and Neurodegenerative Diseases. Xiaoling Li, et al. Front Cell Neurosci. 2022;16:852002. PMC9279898, F1

Caption: Base excision repair. In short patch nuclear BER (SP-nBER), DNA glycosylase can cut the chemical bond between nucleotide bases and ribose to release a complete DNA phosphoribose chain. This process will form an purine or pyrimidine (AP) site. APE1 cleaves the 5'position of the phosphodiester chain at the AP site. In this way, a 3'-hydroxyl group and a 5'-basic deoxyribose phosphate group appear on the DNA strand. When 3'-hydroxyl and 5'-deoxyribose phosphate (dRP) are present, the SP-BER pathway continues, where DNA polymerase β (Polβ) removes 5'-dRP and inserts a new nucleotide to fill the gap, and then X-ray repairs the complex of cross-complementary protein 1 (XRCC1) and DNA ligase 3 (LIG3) to close the cut. In long patch nuclear BER (LP-nBER), the 5' end is not a Pol β substrate. In this pathway, 2–10 nucleotides at the 3'-end are replaced and removed from the DNA backbone, and the new nucleotide chain and petals shape endonuclease 1 (FEN1) complexes, and base complementary pairing is performed under the action of POL (δ or ε). The final ligation step is performed by LIG1. Mitochondrial BER (mtBER) includes short patch BER (SP-mBER) and long patch BER (LP-mBER). SP-mBER is initiated by a specific DNA glycosylase, which recognizes modified or inappropriate bases and cleaves N-glycosidic bonds to produce abasic site. The resulting AP site is processed by AP endonuclease, resulting in a strand break with a 3'-hydroxyl end and a 5'-(dRP) residue. Then, the mitochondrial DNA polymerase pol γ fills in the single-nucleotide gap for repair. In addition to polymerase activity, pol γ has 3'−5' exonuclease and 5'dRP lyase activities. Therefore, when mtBER is initiated by a monofunctional DNA glycosylase, the 5'-dRP part produced when the AP endonuclease cleaves the strand can be removed by the 5'-dRP lyase function of pol γ. Finally, the resulting nick is sealed by DNA ligase. mtBER can also be performed LP-mBER, which involves the incorporation of 2–12 nucleotides during the repair synthesis process. The LP-mBER treatment of DNA damage causes the DNA strands to be exposed as a part of a single-stranded overhang or flap structure. These flap structures are recognized and cleaved by flap endonuclease 1 (FEN-1), which is an essential enzyme for nuclear LP-mBER, and then ligated by DNA ligase.
